C1c-C1d:*-O1a:C1a+C1a+C1b-C1a+C1a+C1b
KEGG reaction class RC00963 (atom-type changes at the reaction centre, the different atoms and the matched atoms)

Substrate-product pairs:
  Cholesterol / 25-Hydroxycholesterol
  Calcidiol / Vitamin D3
  2,22,25-Trideoxyecdysone / 2,22-Dideoxyecdysone
  2,22-Dideoxy-3-dehydroecdysone / 14alpha-Hydroxy-5beta-cholest-7-ene-3,6-dione

Reactions:
  Calcidiol + [Oxidized NADPH---hemoprotein reductase] + H2O <=> Vitamin D3 + [Reduced NADPH---hemoprotein reductase] + Oxygen (R03611)
  Cholesterol + Reduced acceptor + Oxygen <=> 25-Hydroxycholesterol + Acceptor + H2O (R07218)
  2,22,25-Trideoxyecdysone <=> 2,22-Dideoxyecdysone (R08133)
  14alpha-Hydroxy-5beta-cholest-7-ene-3,6-dione <=> 2,22-Dideoxy-3-dehydroecdysone (R08136)
  Vitamin D3 + Oxygen + 2 Reduced ferredoxin + 2 H+ <=> Calcidiol + 2 Oxidized ferredoxin + H2O (R11458)

Pathways:
  Steroid biosynthesis (rn00100)
  Primary bile acid biosynthesis (rn00120)
  Insect hormone biosynthesis (rn00981)
  Metabolic pathways (rn01100)
  Biosynthesis of secondary metabolites (rn01110)

Orthologs:
  vitamin D 25-hydroxylase [EC:1.14.14.24] (K07419)
  cholesterol 25-hydroxylase [EC:1.14.99.38] (K10223)
  ecdysteroid 25-hydroxylase [EC:1.14.-.-] (K10720)
  vitamin D 1,25-hydroxylase [EC:1.14.15.22] (K21146)
